Organism: Homo sapiens
Source: miRTarBase
Content: experimentally tested microRNA to target interactions; genes are those of the organism named

Repressed targets with strong evidence (5):
- NOB1 (NIN1 (RPN12) binding protein 1 homolog): Luciferase reporter assay (site AAUAGGCCAAAUUUUUGCUGCUU); PMID 25010867
- EGFR (epidermal growth factor receptor): Luciferase reporter assay, Microarray, qRT-PCR, Western blotting (site UACAAAAAUGAAGCUGCUC); PMID 33335643
- VEGFA (vascular endothelial growth factor A): PAR-CLIP, HITS-CLIP, luciferasereporterassay, westernblotting, qrt-pcr; PMID 32782496
- HIF1A (hypoxia inducible factor 1 subunit alpha): Luciferase reporter assay, qRT-PCR, Western blotting; PMID 32782496
- EYA3 (EYA transcriptional coactivator and phosphatase 3): Luciferase reporter assay, Western blotting, qRT-PCR (site CTCGTCGATATCTCCACGATGA); PMID 33710774

Weak evidence from HITS-CLIP, PMID 19536157 (9):
BTNL9, DNAJC28, INTS14, PAX1, PTPRF, SHROOM3, SLC35E2B, ZBTB8B, ZSCAN16

Weak evidence from HITS-CLIP, PMID 22927820 (1):
CASK

Weak evidence from HITS-CLIP, PMID 23313552 (8):
- GPBP1 (GC-rich promoter binding protein 1)
- HNRNPA1L2 (heterogeneous nuclear ribonucleoprotein A1 like 2)
- PLEKHA8 (pleckstrin homology domain containing A8)
- CHEK1 (checkpoint kinase 1)
- HNRNPA1 (heterogeneous nuclear ribonucleoprotein A1)
- OCRL (OCRL inositol polyphosphate-5-phosphatase)
- CSNK2A1 (casein kinase 2 alpha 1)
- PPP1R11 (protein phosphatase 1 regulatory inhibitor subunit 11)

Weak evidence from HITS-CLIP, PMID 23706177 (4):
- DCAF17 (DDB1 and CUL4 associated factor 17)
- GLP2R (glucagon like peptide 2 receptor)
- OLR1 (oxidized low density lipoprotein receptor 1)
- RS1 (retinoschisin 1)

Weak evidence from HITS-CLIP, PMID 23824327 (21):
AFAP1 AKIRIN1 C1orf220 CCBE1 CSNK1E CUL3 EMC7 GPRIN3 HERPUD2 IRF8 KLHL27 KREMEN1 MPRIP MTCL3 NLRP12 PDE12 PSMG1 QPCTL TRAK1 ZFP30 ZNF106

Weak evidence from HITS-CLIP, PMID 27418678 (1):
LCOR

Weak evidence from PAR-CLIP, HITS-CLIP, PMID 21572407 (3):
- KPNA3 (karyopherin subunit alpha 3)
- UBR3 (ubiquitin protein ligase E3 component n-recognin 3)
- RNF149 (ring finger protein 149)

Weak evidence from PAR-CLIP, PMID 20371350 (27):
CAPZA2, CBX2, CCNT1, CDK6, CNOT6L, DLGAP3, DYNLL2, FOXK1, KIAA0408, KIF5B, LANCL1, MAP3K7, MTMR3, N4BP1, NUFIP2, PPM1A, RAB3IP, RAPH1, RBL1, REST, RIF1, SCAMP4, SKI, SLC25A12, TRMT9B,
WNK3, XKR7

Weak evidence from PAR-CLIP, PMID 21572407 (68):
CDC42SE2, LURAP1L, DNAJC10, WEE1, CANX, KIF3B, TOX4, GOLIM4, CCNE1, SZRD1, WARS2, GSG1, CTDSPL, PRDM4, CRK, OSCAR, DMTF1, PTPRD, CNNM2, WIPI2, CCND2, TAOK1, EMB, PCMT1, RALGAPB,
NPTN, LIN7C, FAM229B, USP48, GPR27, PRSS21, PISD, TBX18, CCDC83, CA8, CNKSR3, DECR1, RECK, MAP4K2, KMT2D, ASH1L, UGT2B4, CDK17, CBX4, CYP26B1, HCFC2, PLEKHA1, SPARC, PRR3, CACUL1,
SLC39A14, GNAT1, ZNF449, ZNF704, CREBL2, SALL1, GFPT1, ZBTB44, PPP2R5C, ATP5MC3, RTN4, KANK1, CD2AP, DHX33, BAG4, PNRC2, BTN3A3, ACTR2

Weak evidence from PAR-CLIP, PMID 22012620 (5):
DDX6 GID8 SNTB2 TMEM184B EFNB2

Weak evidence from PAR-CLIP, PMID 22100165 (8):
- ZNRF3 (zinc and ring finger 3)
- EXT1 (exostosin glycosyltransferase 1)
- ASCC1 (activating signal cointegrator 1 complex subunit 1)
- TLL1 (tolloid like 1)
- SELENON (selenoprotein N)
- GOLGA8A (golgin A8 family member A)
- GOLGA8B (golgin A8 family member B)
- DMRT2 (doublesex and mab-3 related transcription factor 2)

Weak evidence from PAR-CLIP, PMID 22291592 (1):
TAPBP

Weak evidence from PAR-CLIP, PMID 23446348 (32):
ATAD5, BIRC5, C1orf21, CCNE2, DIABLO, DLC1, FEM1B, FGF2, KIF23, LAMTOR1, MYO5A, NNT, NPM1, NUP50, PABPN1, PHKA1, PI4K2B, PIK3R1, PLAG1, PSAT1, SBNO1, SESTD1, SLC2A3, SPRED1, TMEM100,
TMEM245, TRIM35, YTHDC1, ZFHX4, ZNF620, ZNF691, ZNRF2

Weak evidence from PAR-CLIP, PMID 23592263 (22):
ACTR3B AKT3 BZW1 CHAC1 CREBRF ELOVL5 KLHDC3 NAPG NR6A1 PNPLA6 PRKAR2A REL SCD SEC24A SETD1B SETD5 SOCS5 SRP14 TFAP2A TSC22D2 UCK2 ZNF367

Weak evidence from PAR-CLIP, PMID 24398324 (24):
SNRPB2, CDC37L1, ZMAT3, DDX3X, UBN2, AGO2, DCTN5, ZNF622, ORC4, TLK1, CDCA4, SREK1, SMAD7, ODF2L, PPTC7, CCND1, L2HGDH, SRPRA, HSPE1-MOB4, USP53, FNDC3A, SQSTM1, MOB4, BTG2

Weak evidence from PAR-CLIP, PMID 26701625 (10):
- AP2B1 (adaptor related protein complex 2 subunit beta 1)
- BCL2L12 (BCL2 like 12)
- FBXL18 (F-box and leucine rich repeat protein 18)
- HSPA8 (heat shock protein family A (Hsp70) member 8)
- MLLT1 (MLLT1 super elongation complex subunit)
- POM121 (POM121 transmembrane nucleoporin)
- QSOX1 (quiescin sulfhydryl oxidase 1)
- SEC61A1 (SEC61 translocon subunit alpha 1)
- SLIT3 (slit guidance ligand 3)
- STK11 (serine/threonine kinase 11)

Weak evidence from PAR-CLIP, PMID 27292025 (5):
VOPP1 POGLUT3 RFK UBQLN4 PCYOX1

microRNA: hsa-miR-646
